Curated chemical-gene interactions, Comparative Toxicogenomics Database
Organism: Rattus norvegicus

The compound results in increased activity of protein:
- Adora1 (PMID 18313046)

Interactions in context:
- [COL2A1 protein co-treated with Freund's Adjuvant] results in increased abundance of the compound (PMID 24709313)
- Dexamethasone inhibits the reaction [[COL2A1 protein co-treated with Freund's Adjuvant] results in increased abundance of the compound] (PMID 24709313)
- [geniposide co-treated with phellodendrine co-treated with magnoflorine co-treated with Chlorogenic Acid co-treated with crocin co-treated with Flavonoids co-treated with Berberine Alkaloids] inhibits the reaction [[COL2A1 protein co-treated with Freund's Adjuvant] results in increased abundance of the compound] (PMID 24709313)
- huang-lien-chieh-tu-tang inhibits the reaction [[COL2A1 protein co-treated with Freund's Adjuvant] results in increased abundance of the compound] (PMID 24709313)
- Cytarabine inhibits the reaction [SLC28A1 protein results in increased uptake of the compound] (PMID 8713072)
- Gemcitabine inhibits the reaction [SLC28A1 protein results in increased uptake of the compound] (PMID 8713072)
- Idoxuridine inhibits the reaction [SLC28A1 protein results in increased uptake of the compound] (PMID 8713072)
- SLC28A1 protein results in increased export of the compound (PMID 8700147)
- SLC28A1 protein results in increased uptake of the compound (PMID 8700147, 8713072)
- Zalcitabine inhibits the reaction [SLC28A1 protein results in increased uptake of the compound] (PMID 8713072)
- Zalcitabine promotes the reaction [SLC28A1 protein results in increased export of the compound] (PMID 8700147)
- Zidovudine inhibits the reaction [SLC28A1 protein results in increased uptake of the compound] (PMID 8713072)
- Zidovudine promotes the reaction [SLC28A1 protein results in increased export of the compound] (PMID 8700147)
- 4-nitrobenzylthioinosine inhibits the reaction [SLC29A1 protein results in increased uptake of the compound] (PMID 9353301)
- Adenosine inhibits the reaction [SLC29A1 protein results in increased uptake of the compound] (PMID 9353301)
- Cytidine inhibits the reaction [SLC29A1 protein results in increased uptake of the compound] (PMID 9353301)
- Guanosine inhibits the reaction [SLC29A1 protein results in increased uptake of the compound] (PMID 9353301)
- Inosine inhibits the reaction [SLC29A1 protein results in increased uptake of the compound] (PMID 9353301)
- SLC29A1 protein results in increased uptake of the compound (PMID 9353301)
- Thymidine inhibits the reaction [SLC29A1 protein results in increased uptake of the compound] (PMID 9353301)
- the compound inhibits the reaction [SLC29A1 protein results in increased uptake of the compound] (PMID 9353301)
- SLC29A2 protein results in increased uptake of the compound (PMID 9353301)

Effects on cell and tissue processes:
- [colistinmethanesulfonic acid affects pyrimidine nucleotide metabolic process] which results in decreased abundance of the compound, in Liver (PMID 35189178)
- [Cisplatin affects regulation of metabolic process] which results in decreased abundance of the compound, in Urine (PMID 31926187)
- [Indomethacin affects ribonucleoside metabolic process] which results in decreased abundance of the compound, in Urine (PMID 36868495)
- [Indomethacin affects ribonucleoside metabolic process] which results in increased abundance of the compound, in Serum (PMID 36868495)
- [Clay affects uridine metabolic process] which results in increased abundance of the compound, in Liver (PMID 34517062)
- [Clay affects uridine metabolic process] which results in increased abundance of the compound, in Kidney (PMID 34517062)
- [ershiwuwei shanhu affects uridine metabolic process] which results in increased abundance of the compound, in Kidney (PMID 34517062)

Compound: Uridine (MeSH D014529)
